Possible Homo sapiens genes, matched automatically to the figure's text: OGA, STIM1, SP1
Possible Mus musculus genes, matched automatically to the figure's text: Oga, Stim1, Ogt, cac, H3, Sp1

Caption: Schematic representation of proteins highlighted for their contributions to molecular regulation in diabetes and heart failure. Regulation of glucose uptake by glucose transporters (GLUT1, GLUT4) can increase flux in the hexosamine biosynthetic pathway (HBP) leading to the generation of UDP‐GlcNAc that can be used for O‐GlcNAcylation of proteins by O‐GlcNAc transferase (OGT) and O‐GlcNAcase (OGA). This includes oxidative phosphorylation complex subunits (I, II, III, IV, and V) as well as proteins involved in calcium handling (STIM1 and SERCA2a). OGA and OGT have now been shown to reside in multiple subcellular organelles including the mitochondria with UDP‐GlcNAc import by the putative transporter PNC. In the nucleus O‐GlcNAcylation can occur on both histones (H3, etc.) and transcription factors (e.g. Sp1 and MEF2). Additionally, OGT can interact with TET proteins to regulate DNA methylation via hydroxymethylation (5‐hmCpG). Together this regulation interacts with acetylation fueled by acetyl‐CoA possibly from the citric acid cycle (CAC). Overall, O‐GlcNAcylation and acetylation of multiple proteins controls cellular function at both the metabolic and transcriptional levels.
Paper: Post‐translational modifications of the cardiac proteome in diabetes and heart failure. Adam R. Wende. Proteomics Clin Appl. 2016 Jan;10(1):25-38. PMC4698356, F2
Pathway figure: Proteins highlighted for their contributions to molecular regulation in diabetes and heart failure
